Biosynthesis of amicoumacins D, amicoumacins E, lipoamides D, lipoamides E and 1 more in Bacillus  subtilis  fmb60 (part 4 of 10)

Organism: Bacillus  subtilis  fmb60 (NCBI taxon 1423)
Biosynthetic class: NRPS, Type I; PKS, Type I
Locus: LYMC01000002.1. Evidence linking the locus to the compound: Heterologous expression [doi:10.3390/molecules26071892, PMID 33810551]
Annotation: completeness complete, quality high, entry pending.

The predicted BGCs had seq. similarity with the BGC of B. subtilis subsp. inaquosorum KCTC 13,429 (91%) and the biosynthetic genes of xenocoumcin (28%). GenBank = OEI73253.1 - OEI73267.1

Compounds
- amicoumacins D: C21H28N2O7, 420.1900 Da; SMILES O=C1OC(C(CC(C)C)NC(C(C(C(CC2)NC2=O)O)O)=O)CC3=C1C(O)=CC=C3; structure evidence: NMR [doi:10.3390/molecules26071892]
- amicoumacins E: C26H34N2O9, 518.2300 Da; SMILES O=C1OC(C(CC(C)C)NC(C(C(C2NC(C)C(OC(C)=O)(C)C23)OC3=O)O)=O)CC4=C1C(O)=CC=C4; structure evidence: NMR [doi:10.3390/molecules26071892]
- lipoamides D: C17H32N2O4, 328.2400 Da; SMILES OC(C(CC(N)=O)NC(CCCCCCCCC(C)CC)=O)=O; structure evidence: NMR [doi:10.3390/molecules26071892]
- lipoamides E: C16H30N2O4, 314.2200 Da; SMILES OC(C(CC(N)=O)NC(CCCCCCCC(C)CC)=O)=O; structure evidence: NMR [doi:10.3390/molecules26071892]
- lipoamides F: C18H34N2O4, 342.2500 Da; SMILES OC(C(CC(N)=O)NC(CCCCCCCCCC(C)CC)=O)=O; structure evidence: NMR [doi:10.3390/molecules26071892]

- BG616_06230 (OEI73812.1): uroporphyrinogen-III synthase
- BG616_06235 (OEI73813.1): iron export ABC transporter permease subunit FetB
- BG616_06240 (OEI73814.1): phosphate ABC transporter ATP-binding protein. predicted role: transport
- BG616_06245 (OEI73815.1): hypothetical protein
- BG616_06250 (OEI73816.1): hypothetical protein
- BG616_06255 (OEI73817.1): hypothetical protein
- BG616_06260 (OEI73818.1): pyridine nucleotide-disulfide oxidoreductase. predicted role: biosynthetic, additional; domains Pyr_redox_2
- BG616_06265 (OEI73819.1): glucuronate isomerase
- BG616_06270 (OEI73820.1): MFS transporter
- BG616_06275 (OEI73821.1): ureidoglycolate dehydrogenase
- BG616_06280 (OEI73822.1): alcohol dehydrogenase. predicted role: biosynthetic, additional; domain order PKS_ER
- BG616_06285 (OEI73823.1): mannonate dehydratase
- BG616_06290 (OEI73824.1): D-mannonate oxidoreductase. predicted role: biosynthetic, additional; domain order PKS_KR
- BG616_06295 (OEI73825.1): hexuronate transporter. predicted role: transport
- BG616_06300 (OEI73826.1): LacI family transcriptional regulator. predicted role: regulatory
- BG616_06305 (OEI73827.1): altronate oxidoreductase
- BG616_06310 (OEI73828.1): altronate hydrolase
- BG616_06315 (OEI73829.1): hypothetical protein
- BG616_06320 (OEI73830.1): hypothetical protein
- BG616_06325 (OEI73831.1): ATPase
- BG616_06330 (OEI73832.1): aspartate phosphatase
- BG616_06335 (OEI73833.1): hypothetical protein
- BG616_06340 (OEI73834.1): hypothetical protein
- BG616_06345 (OEI73835.1): N-acetylmuramoyl-L-alanine amidase
- BG616_06350 (OEI73836.1): helicase
- BG616_06355 (OEI73837.1): hypothetical protein
- BG616_06360 (OEI73838.1): manganese catalase
- BG616_06365 (OEI73839.1): phage portal protein
- BG616_06370 (OEI73840.1): XRE family transcriptional regulator
- BG616_06375 (OEI73841.1): hypothetical protein
- BG616_06380 (OEI73842.1): phage portal protein
- BG616_06385 (OEI73843.1): hypothetical protein
- BG616_06390 (OEI73844.1): hypothetical protein
- BG616_06395 (OEI76610.1): hypothetical protein
- BG616_06400 (OEI73845.1): phage portal protein
- BG616_06405 (OEI73846.1): hypothetical protein
- BG616_06410 (OEI73847.1): Fis family transcriptional regulator
- BG616_06415 (OEI73848.1): terminase
- BG616_06420 (OEI73849.1): terminase
- BG616_06425 (OEI73850.1): phage portal protein
- BG616_06430 (OEI73851.1): phage portal protein
- BG616_06435 (OEI73852.1): major capsid protein
- BG616_06440 (OEI73853.1): hypothetical protein
- BG616_06445 (OEI73854.1): DUF3599 domain-containing protein
- BG616_06450 (OEI73855.1): phage portal protein
- BG616_06455 (OEI73856.1): phage portal protein
- BG616_06460 (OEI73857.1): hypothetical protein
- BG616_06465 (OEI73858.1): phage tail sheath protein
- BG616_06470 (OEI73859.1): phage portal protein
- BG616_06475 (OEI73860.1): phage portal protein
- BG616_06480 (OEI73861.1): hypothetical protein
- BG616_06485 (OEI73862.1): lytic transglycosylase
- BG616_06490 (OEI73863.1): phage portal protein
- BG616_06495 (OEI73864.1): phage portal protein
- BG616_06500 (OEI73865.1): phage portal protein
- BG616_06505 (OEI73866.1): phage portal protein
- BG616_06510 (OEI73867.1): phage portal protein
- BG616_06515 (OEI73868.1): phage portal protein
- BG616_06520 (OEI73869.1): hypothetical protein
- BG616_06525 (OEI73870.1): hypothetical protein
- BG616_06530 (OEI73871.1): hypothetical protein
- BG616_06535 (OEI73872.1): XkdX family protein
- BG616_06540 (OEI73873.1): protein xhlA
- BG616_06545 (OEI73874.1): phage holin
- BG616_06550 (OEI73875.1): N-acetylmuramoyl-L-alanine amidase
- BG616_06555 (OEI73876.1): stage II sporulation protein SB
- BG616_06560 (OEI73877.1): stage II sporulation protein SA
- BG616_06565 (OEI73878.1): inorganic phosphate transporter
- BG616_06570 (OEI73879.1): hypothetical protein
- BG616_06575 (OEI73880.1): serine/threonine protein kinase. predicted role: biosynthetic, additional
- BG616_06580 (OEI73881.1): ring-cleaving dioxygenase
- BG616_06585 (OEI73882.1): mannosyltransferase
- BG616_06590 (OEI73883.1): glycosyltransferase. predicted role: biosynthetic, additional; domains Glycos_transf_2
- BG616_06595 (OEI73884.1): hypothetical protein
- BG616_06600 (OEI73885.1): serine protease
- BG616_06605 (OEI73886.1): pyrroline-5-carboxylate reductase
- BG616_06610 (OEI73887.1): aminopeptidase
- BG616_06615 (OEI73888.1): peptide ABC transporter permease. predicted role: transport
- BG616_06620 (OEI73889.1): diguanylate cyclase. predicted role: transport
- BG616_06625 (OEI73890.1): peptide ABC transporter ATP-binding protein. predicted role: transport
- BG616_06630 (OEI73891.1): oligopeptide ABC transporter substrate-binding protein. predicted role: transport
- BG616_06635 (OEI73892.1): LD-carboxypeptidase
- BG616_06640 (OEI73893.1): dipeptide epimerase. predicted role: biosynthetic, additional
- BG616_06645 (OEI73894.1): peptidase
- BG616_06650 (OEI73895.1): oligopeptide ABC transporter ATP-binding protein OppF. predicted role: transport
- BG616_06655 (OEI73896.1): 6-phosphogluconolactonase
- BG616_06660 (OEI73897.1): hypothetical protein
- BG616_06665 (OEI76611.1): acyl-CoA thioesterase
- BG616_06670 (OEI73898.1): nitric oxide dioxygenase. predicted role: other
- BG616_06675: hypothetical protein
- BG616_06680 (OEI73899.1): hypothetical protein
- BG616_06685 (OEI73900.1): hypothetical protein
- BG616_06690 (OEI73901.1): GNAT family N-acetyltransferase. predicted role: biosynthetic, additional
- BG616_06695 (OEI73902.1): multidrug resistance protein SMR
- BG616_06700 (OEI76612.1): multidrug resistance protein SMR
- BG616_06705 (OEI73903.1): formyltetrahydrofolate deformylase. predicted role: biosynthetic, additional
- BG616_06710 (OEI73904.1): glutamate 5-kinase
- BG616_06715 (OEI73905.1): glutamate-5-semialdehyde dehydrogenase. predicted role: biosynthetic, additional; domains Aldedh
- BG616_06720 (OEI73906.1): Organic hydroperoxide resistance protein OhrA
- BG616_06725 (OEI73907.1): MarR family transcriptional regulator. predicted role: regulatory
- BG616_06730 (OEI73908.1): Organic hydroperoxide resistance protein OhrA
- BG616_06735 (OEI73909.1): tRNA-specific adenosine deaminase. predicted role: biosynthetic, additional
- BG616_06740 (OEI73910.1): 5-methyltetrahydropteroyltriglutamate-- homocysteine S-methyltransferase
- BG616_06745 (OEI73911.1): serine protease. predicted role: biosynthetic, additional; domains Peptidase_S8
- BG616_06750 (OEI73912.1): RsbT co-antagonist protein RsbRB
- BG616_06755 (OEI73913.1): thiamine permease
- BG616_06760 (OEI73914.1): cobalt ABC transporter. predicted role: transport
- BG616_06765 (OEI73915.1): thiamine permease
- BG616_06770 (OEI73916.1): thiamine-binding protein
- BG616_06775 (OEI73917.1): DNA-binding response regulator. predicted role: regulatory
- BG616_06780 (OEI73918.1): two-component sensor histidine kinase. predicted role: regulatory
- BG616_06785 (OEI73919.1): hypothetical protein
- BG616_06790 (OEI73920.1): hypothetical protein
- BG616_06795 (OEI73921.1): hypothetical protein
- BG616_06800 (OEI73922.1): hypothetical protein
- BG616_06805 (OEI73923.1): magnesium transporter
- BG616_06810 (OEI73924.1): MerR family transcriptional regulator
- BG616_06815 (OEI73925.1): hypothetical protein
- BG616_06820 (OEI73926.1): stress protein
- BG616_06825 (OEI73927.1): MarR family transcriptional regulator. predicted role: regulatory
- BG616_06830 (OEI73928.1): glycosyltransferase
- BG616_06835 (OEI76613.1): hypothetical protein
- BG616_06840 (OEI73929.1): metallophosphoesterase. predicted role: biosynthetic, additional; domains Metallophos_2
- BG616_06845 (OEI73930.1): hypothetical protein
- BG616_06850 (OEI73931.1): glycosyltransferase. predicted role: biosynthetic, additional; domains Glycos_transf_2
- BG616_06855 (OEI73932.1): DNA ligase D
- BG616_06860 (OEI73933.1): Ku protein
- BG616_06865 (OEI73934.1): hypothetical protein. predicted role: biosynthetic, additional
- BG616_06870 (OEI76614.1): hypothetical protein. predicted role: other
- BG616_06875 (OEI73935.1): hypothetical protein
- BG616_06880 (OEI73936.1): RNA polymerase sigma-I factor
- BG616_06885 (OEI73937.1): anti-sigma factor
- BG616_06890 (OEI73938.1): small, acid-soluble spore protein, alpha/beta type
- BG616_06895 (OEI73939.1): hypothetical protein
- BG616_06900 (OEI73940.1): zinc metalloprotease HtpX
- BG616_06905 (OEI73941.1): Ktr system potassium uptake protein D
- BG616_06910 (OEI73942.1): hypothetical protein
- BG616_06915 (OEI73943.1): hypothetical protein
- BG616_06920 (OEI73944.1): acyltransferase
- BG616_06925 (OEI73945.1): PAS domain-containing sensor histidine kinase. predicted role: regulatory
- BG616_06930 (OEI73946.1): cysteine methyltransferase
- BG616_06935 (OEI73947.1): hypothetical protein
- mtnA (BG616_06940, OEI73948.1): S-methyl-5-thioribose-1-phosphate isomerase
- BG616_06945 (OEI73949.1): S-methyl-5-thioribose kinase. predicted role: biosynthetic, additional; domains APH
- BG616_06950 (OEI73950.1): hydrolase. predicted role: biosynthetic, additional
- BG616_06955 (OEI73951.1): LL-diaminopimelate aminotransferase. predicted role: biosynthetic, additional; domain order Aminotran_1_2
- BG616_06960 (OEI73952.1): 2,3-diketo-5-methylthiopentyl-1-phosphate enolase
- BG616_06965 (OEI73953.1): 2-hydroxy-3-keto-5-methylthiopentenyl-1- phosphate phosphatase
- BG616_06970 (OEI73954.1): methylthioribulose-1-phosphate dehydratase
- BG616_06975 (OEI73955.1): acireductone dioxygenase
- BG616_06980 (OEI73956.1): hypothetical protein
- BG616_06985 (OEI73957.1): aspartyl-phosphate phosphatase
- BG616_06990 (OEI73958.1): hypothetical protein
- BG616_06995 (OEI73959.1): two-component sensor histidine kinase. predicted role: regulatory
- BG616_07000 (OEI73960.1): transcriptional regulator. predicted role: regulatory
- BG616_07005 (OEI73961.1): flagellar motor protein MotB
- BG616_07010 (OEI73962.1): flagellar motor protein MotA
- BG616_07015 (OEI73963.1): ATP-dependent Clp protease ATP-binding subunit. predicted role: other
- BG616_07020 (OEI73964.1): hypothetical protein
- BG616_07025 (OEI73965.1): 7-cyano-7-deazaguanine synthase QueC. predicted role: biosynthetic, additional; domains Asn_synthase
- BG616_07030 (OEI73966.1): 6-carboxytetrahydropterin synthase QueD
- BG616_07035 (OEI73967.1): 7-carboxy-7-deazaguanine synthase QueE. predicted role: biosynthetic, additional; domains Fer4_12, PF04055
- BG616_07040 (OEI73968.1): NADPH-dependent 7-cyano-7-deazaguanine reductase QueF
- BG616_07045 (OEI73969.1): transcriptional regulator
- BG616_07050 (OEI73970.1): hypothetical protein
- BG616_07055: lipase
- BG616_07060 (OEI73971.1): hypothetical protein
- BG616_07065: NADPH-dependent 7-cyano-7-deazaguanine reductase QueF
- BG616_07070 (OEI73972.1): hypothetical protein
- BG616_07075 (OEI73973.1): DUF2187 domain-containing protein
- BG616_07080 (OEI73974.1): hypothetical protein
- BG616_07085 (OEI73975.1): hypothetical protein
- BG616_07090 (OEI73976.1): hypothetical protein
- BG616_07095 (OEI73977.1): multidrug transporter MatE. predicted role: biosynthetic, additional; domains Polysacc_synt
- BG616_07100 (OEI73978.1): sporulation protein. predicted role: other
- BG616_07105 (OEI73979.1): cadmium-translocating P-type ATPase. predicted role: other
- BG616_07110 (OEI73980.1): hypothetical protein
- BG616_07115 (OEI73981.1): metallopeptidase. predicted role: biosynthetic, additional
- BG616_07120 (OEI73982.1): hypothetical protein
- BG616_07125 (OEI73983.1): LacI family transcriptional regulator. predicted role: regulatory
- BG616_07130 (OEI73984.1): PtsGHI operon antiterminator
- BG616_07135 (OEI73985.1): PTS glucose transporter subunit IICBA. predicted role: biosynthetic, additional
- BG616_07140 (OEI73986.1): phosphocarrier protein HPr
- BG616_07145 (OEI73987.1): phosphoenolpyruvate--protein phosphotransferase
- BG616_07150 (OEI73988.1): transcriptional regulator
- BG616_07155 (OEI73989.1): spore photoproduct lyase
- BG616_07160 (OEI73990.1): GNAT family N-acetyltransferase
- BG616_07165 (OEI73991.1): chemotaxis protein. predicted role: other
- BG616_07170 (OEI73992.1): oxidoreductase. predicted role: biosynthetic, additional; domains 2-Hacid_dh_C
- BG616_07175 (OEI73993.1): Virginiamycin B lyase
- BG616_07180 (OEI73994.1): hypothetical protein
- BG616_07185: penicillin-binding protein
- BG616_07190 (OEI73995.1): PAS domain-containing sensor histidine kinase. predicted role: regulatory
- BG616_07195 (OEI73996.1): aromatic amino acid aminotransferase. predicted role: biosynthetic, additional; domain order Aminotran_1_2
- BG616_07200 (OEI73997.1): hypothetical protein
- BG616_07205 (OEI73998.1): chemotaxis protein CheV. predicted role: regulatory
- BG616_07210 (OEI73999.1): hypothetical protein
- BG616_07215 (OEI74000.1): MFS transporter. predicted role: transport
- BG616_07220 (OEI74001.1): L,D-transpeptidase
- BG616_07225 (OEI74002.1): metallophosphoesterase
- BG616_07230 (OEI74003.1): 2,4-dienoyl-CoA reductase. predicted role: biosynthetic, additional; domain order PKS_KR
- BG616_07235 (OEI74004.1): diguanylate phosphodiesterase
- BG616_07240 (OEI74005.1): hypothetical protein
- BG616_07245 (OEI74006.1): hypothetical protein
- BG616_07250 (OEI74007.1): hypothetical protein
- BG616_07255 (OEI74008.1): hypothetical protein
- BG616_07260 (OEI74009.1): LysR family transcriptional regulator. predicted role: regulatory
- BG616_07265 (OEI74010.1): flavodoxin
- BG616_07270 (OEI74011.1): hypothetical protein
- BG616_07275 (OEI74012.1): flavodoxin
- BG616_07280 (OEI74013.1): 2,3,4,5-tetrahydropyridine-2,6-dicarboxylate N-acetyltransferase. predicted role: biosynthetic, additional
- BG616_07285 (OEI74014.1): N-acetyldiaminopimelate deacetylase. predicted role: biosynthetic, additional
- BG616_07290 (OEI74015.1): hypothetical protein
- BG616_07295 (OEI74016.1): mechanosensitive ion channel protein
- BG616_07300 (OEI74017.1): thioredoxin. predicted role: biosynthetic, additional
- BG616_07305 (OEI74018.1): thiol-disulfide oxidoreductase. predicted role: other
- BG616_07310 (OEI74019.1): repressor
- BG616_07315 (OEI74020.1): sporulation protein
- BG616_07320 (OEI74021.1): molybdenum cofactor guanylyltransferase. predicted role: biosynthetic, additional; domains NTP_transf_3
- BG616_07325 (OEI74022.1): thiamine biosynthesis protein MoeB. predicted role: biosynthetic, additional; domains ThiF
- BG616_07330 (OEI74023.1): molybdopterin molybdenumtransferase
- BG616_07335 (OEI74024.1): molybdopterin-guanine dinucleotide biosynthesis protein B
- BG616_07340 (OEI74025.1): molybdenum cofactor biosynthesis protein MoaE
- BG616_07345 (OEI74026.1): molybdopterin converting factor subunit 1
- BG616_07350 (OEI74027.1): multidrug ABC transporter ATP-binding protein. predicted role: transport
- BG616_07355 (OEI74028.1): multidrug ABC transporter ATP-binding protein. predicted role: transport
- BG616_07360 (OEI74029.1): hypothetical protein
- BG616_07365 (OEI74030.1): efflux transporter periplasmic adaptor subunit. predicted role: transport
- BG616_07370 (OEI74031.1): macrolide ABC transporter ATP-binding protein. predicted role: transport
- BG616_07375 (OEI74032.1): macrolide ABC transporter permease
- BG616_07380 (OEI74033.1): DeoR family transcriptional regulator
- BG616_07385 (OEI74034.1): 1-phosphofructokinase. predicted role: biosynthetic, additional
- BG616_07390 (OEI74035.1): PTS fructose transporter subunit IIA
- BG616_07395 (OEI74036.1): signal peptidase I
- BG616_07400 (OEI74037.1): hypothetical protein
- BG616_07405 (OEI74038.1): ABC transporter ATP-binding protein. predicted role: transport
- BG616_07410 (OEI74039.1): 2-dehydropantoate 2-reductase
- BG616_07415 (OEI74040.1): peptidase M29
- BG616_07420 (OEI74041.1): hypothetical protein
- BG616_07425 (OEI76615.1): rod shape-determining protein
- BG616_07430 (OEI74042.1): AbrB family transcriptional regulator
- BG616_07435 (OEI74043.1): PAS domain-containing sensor histidine kinase. predicted role: regulatory
- BG616_07440 (OEI74044.1): gamma-glutamylcyclotransferase
- BG616_07445 (OEI74045.1): potassium transporter Trk
- BG616_07450 (OEI74046.1): adenine deaminase
- BG616_07455 (OEI74047.1): ribonuclease J
- BG616_07460 (OEI74048.1): hypothetical protein
- BG616_07465 (OEI74049.1): hydrolase Cof. predicted role: biosynthetic, additional
- BG616_07470 (OEI74050.1): peptide deformylase. predicted role: biosynthetic, additional
- BG616_07475 (OEI74051.1): sporulation protein YjcZ
- BG616_07480 (OEI74052.1): hypothetical protein
- BG616_07485 (OEI74053.1): pyruvate dehydrogenase (acetyl-transferring) E1 component subunit alpha. predicted role: biosynthetic, additional; domains DXP_synthase_N
- BG616_07490 (OEI74054.1): 2-oxoisovalerate dehydrogenase. predicted role: biosynthetic, additional
- BG616_07495 (OEI74055.1): branched-chain alpha-keto acid dehydrogenase subunit E2
- BG616_07500 (OEI74056.1): dihydrolipoyl dehydrogenase. predicted role: biosynthetic, additional; domains Pyr_redox_2
- BG616_07505 (OEI74057.1): hypothetical protein
- BG616_07510 (OEI74058.1): arginine decarboxylase. predicted role: biosynthetic, additional; domain order Aminotran_1_2
- BG616_07515 (OEI74059.1): hypothetical protein
- BG616_07520 (OEI74060.1): hypothetical protein
- BG616_07525 (OEI76616.1): hypothetical protein
- BG616_07530 (OEI74061.1): inositol monophosphatase. predicted role: biosynthetic, additional
- BG616_07535 (OEI74062.1): GNAT family N-acetyltransferase
- BG616_07540 (OEI74063.1): SAM-dependent methyltransferase
- BG616_07545 (OEI74064.1): peptidase M4
- BG616_07550 (OEI74065.1): hypothetical protein
- BG616_07555 (OEI74066.1): hypothetical protein
- BG616_07560 (OEI74067.1): RNA polymerase subunit sigma-70. predicted role: regulatory
- BG616_07565 (OEI74068.1): anti-sigma factor
- BG616_07570 (OEI74069.1): hypothetical protein
- BG616_07575 (OEI74070.1): hypothetical protein
- BG616_07580 (OEI74071.1): GTP-binding protein TypA. predicted role: biosynthetic, additional
- BG616_07585 (OEI74072.1): hypothetical protein
- BG616_07590 (OEI74073.1): hypothetical protein
- BG616_07595 (OEI74074.1): hypothetical protein
- BG616_07600 (OEI74075.1): hypothetical protein
- BG616_07605 (OEI74076.1): hypothetical protein
- BG616_07610 (OEI74077.1): glutaminase A
- BG616_07615 (OEI74078.1): hypothetical protein
- BG616_07620 (OEI74079.1): cell division protein FtsW
- BG616_07625 (OEI74080.1): pyruvate carboxylase. predicted role: biosynthetic, additional; domains ATP-grasp_3, ATP-grasp, Dala_Dala_lig_C, HMGL-like
- BG616_07630 (OEI74081.1): heme A synthase
- BG616_07635 (OEI74082.1): protoheme IX farnesyltransferase
- BG616_07640 (OEI74083.1): cytochrome c oxidase subunit II
- BG616_07645 (OEI74084.1): cytochrome c oxidase subunit I
- BG616_07650 (OEI74085.1): cytochrome B oxidoreductase
- BG616_07655 (OEI74086.1): cytochrome c oxidase subunit IVB
- BG616_07660 (OEI74087.1): cytochrome c oxidase assembly factor CtaG
- BG616_07665 (OEI74088.1): hypothetical protein
- BG616_07670 (OEI74089.1): CBS domain-containing protein
- BG616_07675 (OEI74090.1): hypothetical protein
- BG616_07680 (OEI74091.1): hypothetical protein
- BG616_07685 (OEI74092.1): hypothetical protein
- BG616_07690 (OEI74093.1): regulator
- BG616_07695 (OEI74094.1): hypothetical protein
- BG616_07700 (OEI74095.1): 16S rRNA (guanine(966)-N(2))-methyltransferase RsmD
- BG616_07705 (OEI74096.1): pantetheine-phosphate adenylyltransferase. predicted role: biosynthetic, additional; domains CTP_transf_like
- BG616_07710 (OEI74097.1): sporulation integral membrane protein YlbJ
- BG616_07715 (OEI74098.1): esterase
- BG616_07720 (OEI74099.1): hypothetical protein
- BG616_07725 (OEI74100.1): hypothetical protein. predicted role: biosynthetic, additional; domains CTP_transf_like
- BG616_07730 (OEI74101.1): hypothetical protein
- BG616_07735 (OEI74102.1): hypothetical protein
- BG616_07740 (OEI74103.1): 50S ribosomal protein L32
- BG616_07745 (OEI74104.1): hypothetical protein
- BG616_07750 (OEI74105.1): GNAT family N-acetyltransferase
- BG616_07755 (OEI74106.1): 2-dehydropantoate 2-reductase
- BG616_07760 (OEI74107.1): bacillithiol biosynthesis cysteine-adding enzyme BshC
- BG616_07765 (OEI76617.1): cell division/cell wall cluster transcriptional repressor MraZ
- BG616_07770 (OEI74108.1): 16S rRNA (cytosine(1402)-N(4))-methyltransferase
- BG616_07775 (OEI74109.1): cell division protein FtsL
- BG616_07780 (OEI74110.1): penicillin-binding protein
- BG616_07785 (OEI74111.1): hypothetical protein
- BG616_07790 (OEI74112.1): stage V sporulation protein D
- BG616_07795 (OEI74113.1): hypothetical protein
- BG616_07800 (OEI74114.1): UDP-N-acetylmuramoyl-L-alanyl-D-glutamate--2, 6-diaminopimelate ligase
- BG616_07805 (OEI74115.1): hypothetical protein
- BG616_07810 (OEI74116.1): phospho-N-acetylmuramoyl-pentapeptide- transferase. predicted role: biosynthetic, additional; domains Glycos_transf_4
- murD (BG616_07815, OEI74117.1): UDP-N-acetylmuramoyl-L-alanine--D-glutamate ligase
- BG616_07820 (OEI74118.1): stage V sporulation protein E
- BG616_07825 (OEI74119.1): undecaprenyldiphospho-muramoylpentapeptide beta-N-acetylglucosaminyltransferase. predicted role: biosynthetic, additional; domains Glyco_transf_28, Glyco_tran_28_C
- BG616_07830 (OEI74120.1): UDP-N-acetylenolpyruvoylglucosamine reductase
- BG616_07835 (OEI74121.1): dihydropteridine reductase
- BG616_07840 (OEI74122.1): hypothetical protein
- BG616_07845 (OEI74123.1): NgoFVII family restriction endonuclease
- BG616_07850 (OEI74124.1): small basic protein
- BG616_07855 (OEI74125.1): cell division protein FtsA
- BG616_07860 (OEI74126.1): cell division protein FtsZ
- BG616_07865 (OEI74127.1): peptidase S8. predicted role: biosynthetic, additional; domains Peptidase_S8
- BG616_07870 (OEI76618.1): sigma-E processing peptidase SpoIIGA
- BG616_07875 (OEI74128.1): sporulation sigma factor SigE
- BG616_07880 (OEI74129.1): sporulation sigma factor SigG
- BG616_07885 (OEI74130.1): molybdenum ABC transporter ATP-binding protein. predicted role: transport
- BG616_07890 (OEI74131.1): acetylornithine deacetylase. predicted role: biosynthetic, additional
- BG616_07895 (OEI74132.1): hypothetical protein
- BG616_07900 (OEI74133.1): laccase
- BG616_07905 (OEI74134.1): YggS family pyridoxal phosphate enzyme
- BG616_07910 (OEI74135.1): cell division protein SepF
- BG616_07915 (OEI74136.1): hypothetical protein
- BG616_07920 (OEI74137.1): RNA-binding protein
- BG616_07925 (OEI74138.1): septum formation initiator
- BG616_07930 (OEI74139.1): isoleucine--tRNA ligase
- BG616_07935 (OEI74140.1): hypothetical protein
- BG616_07940 (OEI74141.1): signal peptidase II
- BG616_07945 (OEI74142.1): pseudouridine synthase. predicted role: biosynthetic, additional
- BG616_07950 (OEI74143.1): bifunctional pyr operon transcriptional regulator/uracil phosphoribosyltransferase
- BG616_07955 (OEI74144.1): uracil permease
- BG616_07960 (OEI74145.1): aspartate carbamoyltransferase. predicted role: biosynthetic, additional
- BG616_07965 (OEI74146.1): dihydroorotase
- BG616_07970 (OEI74147.1): carbamoyl phosphate synthase small subunit. predicted role: biosynthetic, additional
- BG616_07975 (OEI74148.1): carbamoyl phosphate synthase large subunit. predicted role: biosynthetic, additional; domains ATP-grasp_3, ATP-grasp, Dala_Dala_lig_C
- BG616_07980 (OEI74149.1): dihydroorotate dehydrogenase electron transfer subunit. predicted role: other
- BG616_07985 (OEI74150.1): dihydroorotate dehydrogenase B catalytic subunit
- BG616_07990 (OEI74151.1): orotidine 5'-phosphate decarboxylase
- BG616_07995 (OEI74152.1): orotate phosphoribosyltransferase
- BG616_08000 (OEI74153.1): phosphoadenosine phosphosulfate reductase
- BG616_08005 (OEI74154.1): sulfate permease
- BG616_08010 (OEI74155.1): sulfate adenylyltransferase
- BG616_08015 (OEI74156.1): adenylyl-sulfate kinase
- BG616_08020 (OEI74157.1): uroporphyrinogen-III C-methyltransferase. predicted role: biosynthetic, additional; domains TP_methylase
- BG616_08025 (OEI74158.1): sirohydrochlorin ferrochelatase
- BG616_08030 (OEI74159.1): precorrin-2 dehydrogenase
- BG616_08035 (OEI74160.1): hypothetical protein
- BG616_08040 (OEI74161.1): calcium-translocating P-type ATPase, SERCA-type. predicted role: other
- BG616_08045 (OEI74162.1): YicC family protein
- BG616_08050 (OEI74163.1): hypothetical protein
- BG616_08055 (OEI74164.1): guanylate kinase
- BG616_08060 (OEI74165.1): DNA-directed RNA polymerase subunit omega
- BG616_08065 (OEI74166.1): phosphopantothenoylcysteine decarboxylase. predicted role: biosynthetic, additional; domains Flavoprotein
- BG616_08070 (OEI74167.1): primosomal protein N'
- BG616_08075 (OEI74168.1): peptide deformylase. predicted role: biosynthetic, additional
- BG616_08080 (OEI74169.1): methionyl-tRNA formyltransferase. predicted role: biosynthetic, additional
- BG616_08085 (OEI74170.1): 16S rRNA (cytosine(967)-C(5))-methyltransferase
- BG616_08090 (OEI74171.1): 23S rRNA (adenine(2503)-C(2))-methyltransferase RlmN. predicted role: biosynthetic, additional; domains PF04055
- BG616_08095 (OEI74172.1): protein phosphatase
- BG616_08100 (OEI74173.1): serine/threonine protein kinase. predicted role: regulatory; domains Pkinase
- BG616_08105 (OEI74174.1): ribosome small subunit-dependent GTPase A
- BG616_08110 (OEI74175.1): ribulose-phosphate 3-epimerase
- BG616_08115 (OEI74176.1): thiamine diphosphokinase
- spoVM (BG616_08120, OEI74177.1): stage V sporulation protein M
- BG616_08125 (OEI74178.1): 50S ribosomal protein L28
- BG616_08130 (OEI74179.1): hypothetical protein
- BG616_08135 (OEI74180.1): hypothetical protein
- BG616_08140 (OEI74181.1): L-serine dehydratase, iron-sulfur-dependent subunit beta
- BG616_08145 (OEI74182.1): L-serine dehydratase, iron-sulfur-dependent subunit alpha
- BG616_08150 (OEI74183.1): ATP-dependent DNA helicase RecG. predicted role: other
- BG616_08155 (OEI74184.1): fatty acid biosynthesis transcriptional regulator
- BG616_08160 (OEI74185.1): phosphate acyltransferase
- BG616_08165 (OEI74186.1): [acyl-carrier-protein] S-malonyltransferase. predicted role: biosynthetic, additional; domain order PKS_AT
- BG616_08170 (OEI74187.1): 3-oxoacyl-[acyl-carrier-protein] reductase. predicted role: biosynthetic, additional; domain order PKS_KR
- BG616_08175 (OEI74188.1): acyl carrier protein. predicted role: biosynthetic, additional; domain order PP-binding
- BG616_08180 (OEI74189.1): ribonuclease III
- BG616_08185 (OEI74190.1): chromosome segregation protein SMC
- BG616_08190 (OEI74191.1): signal recognition particle-docking protein FtsY
- BG616_08195 (OEI76619.1): amino acid transporter. predicted role: other; domains APH
- BG616_08200 (OEI74192.1): hypothetical protein
- BG616_08205 (OEI74193.1): signal recognition particle protein
- BG616_08210 (OEI74194.1): 30S ribosomal protein S16
- BG616_08215 (OEI74195.1): RNA-binding protein
- BG616_08220 (OEI74196.1): hypothetical protein
- BG616_08225 (OEI74197.1): ribosome maturation factor RimM
- BG616_08230 (OEI74198.1): tRNA (guanosine(37)-N1)-methyltransferase TrmD
- BG616_08235 (OEI74199.1): 50S ribosomal protein L19
- BG616_08240 (OEI74200.1): ribosome biogenesis GTPase YlqF. predicted role: other
- BG616_08245 (OEI74201.1): ribonuclease HII
- BG616_08250 (OEI74202.1): hypothetical protein
- BG616_08255 (OEI74203.1): hypothetical protein
- BG616_08260 (OEI74204.1): succinate--CoA ligase subunit beta
- BG616_08265 (OEI74205.1): succinate--CoA ligase subunit alpha
- BG616_08270 (OEI74206.1): DNA protecting protein DprA
- BG616_08275 (OEI74207.1): DNA topoisomerase I
- BG616_08280 (OEI74208.1): methylenetetrahydrofolate--tRNA-(uracil(54)- C(5))-methyltransferase (FADH(2)-oxidizing) TrmFO
- BG616_08285 (OEI74209.1): tyrosine recombinase XerC. predicted role: other
- BG616_08290 (OEI74210.1): HslU--HslV peptidase proteolytic subunit
- BG616_08295 (OEI74211.1): HslU--HslV peptidase ATPase subunit
- BG616_08300 (OEI74212.1): transcriptional repressor CodY
- BG616_08305 (OEI74213.1): flagellar basal body rod protein FlgB
- BG616_08310 (OEI74214.1): flagellar basal body rod protein FlgC
- BG616_08315 (OEI76620.1): flagellar hook-basal body complex protein FliE
- BG616_08320: flagellar M-ring protein FliF
- BG616_08325 (OEI74215.1): flagellar motor switch protein FliG